A KEGG ortholog group

Functional classification:
* KEGG Orthology (KO) > Brite Hierarchies > Protein families: genetic information processing > Mitochondrial biogenesis
* Mitochondrial biogenesis > Mitochondrial quality control factors > Mitochondrial dynamics > Fission and Fusion factors

The ortholog described above: mitoguardin
KEGG ortholog K27289
Symbol: MIGA, FAM73

Genes in model organisms:
* Homo sapiens (human): MIGA1, MIGA2
* Mus musculus (house mouse): Miga2, Miga1
* Drosophila melanogaster (fruit fly): Miga
* Rattus norvegicus (rat): Miga2, Miga1
* Danio rerio (zebrafish): miga1, miga2

Cross-references:
* TC: 8.A.167.1 1.R.1.1

References:
* Zhang Y et al. Mitoguardin Regulates Mitochondrial Fusion through MitoPLD and Is Required for Neuronal Homeostasis. Mol Cell 61:111-24 (2016) doi:10.1016/j.molcel.2015.11.017
